Reaction: diphosphate + phosphatidylethanolamine ditetradec-7-enoyl + AMP = 2-Acyl-sn-glycero-3-phosphoethanolamine tetradec-7-enoyl + ATP + tetradecenoic acid
Not balanced or not checked.
Compounds:
- diphosphate (MNXM11; chebi:33019), HO7P2, charge -3, SMILES [H]OP(=O)([O-])OP(=O)([O-])[O-]
- phosphatidylethanolamine ditetradec-7-enoyl (MNXM146608; seedM:cpd15530)
- AMP (MNXM728294; chebi:456215), C10H12N5O7P, charge -2, SMILES NC1=NC=NC2=C1N=CN2[C@@H]1O[C@H](COP(=O)([O-])[O-])[C@@H](O)[C@H]1O
- 2-Acyl-sn-glycero-3-phosphoethanolamine tetradec-7-enoyl (MNXM146497; seedM:cpd15338)
- ATP (MNXM3; chebi:30616), C10H12N5O13P3, charge -4, SMILES NC1=NC=NC2=C1N=CN2[C@@H]1O[C@H](COP(=O)([O-])OP(=O)([O-])OP(=O)([O-])[O-])[C@@H](O)[C@H]1O
- tetradecenoic acid (MNXM83847; chebi:36004), CHO2*, charge 0, SMILES [*]C(=O)O

The same reaction in each source database:
- ModelSEED: ATP + tetradecenoate + 2-Acyl-sn-glycero-3-phosphoethanolamine tetradec-7-enoyl = PPi + AMP + H+ + phosphatidylethanolamine ditetradec-7-enoyl

Names: 2-acyl-glycerophospho-ethanolamine acyltransferase (n-C14:1); 2AGPEAT141; acyl-[acyl-carrier-protein]--phospholipid O-acyltransferase
EC numbers: 2.3.1.40 (acyl-[acyl-carrier-protein]--phospholipid O-acyltransferase)
Source identifiers: ModelSEED rxn07948
MetaNetX MNXR135694
